# Zur regulon

Organism: Moritella sp. PE36
Source: RegPrecise 3
Regulator type: Transcription factor
Regulation mode: repressor
Size: 6 genes in 5 operons
Method: comparative genomics reconstruction; positions are relative to the first gene's start codon

Regulated operons:
- znuC. Sites: AAAATGTATTGTTATAACATAAC at -239 (score 5.6); CTATTGTTATGTTATAACATTCG at -199 (score 5.2). Genes: znuC (PE36_02894): Zinc ABC transporter, ATP-binding protein ZnuC.
- folE2. Site: TAATTGTTATGTTATAACATAAC at -39 (score 6.8). Genes: folE2 (PE36_11622): GTP cyclohydrolase I (EC 3.5.4.16) type 2.
- zip. Sites: GAATTGTTATAATATAACAATTC at -91 (score 5.9); CGACTGTTATGTTATATTATAAC at -52 (score 5.1). Genes: zip (PE36_16004): Predicted zinc transporter, ZIP family.
- rpmE-rpmJ. Site: TGGGTGTTATGTTATAACATAAC at -37 (score 6.9). Genes: rpmE (PE36_07292): LSU ribosomal protein L31p; rpmJ (PE36_07287): 50S ribosomal protein L36.
- yciC. Site: TAAATGTTATGTTATAACATAAC at -66 (score 6.8). Genes: yciC (PE36_23371): cobalamin synthesis protein/P47K family protein.

Biological process: Zinc homeostasis
Effector: Zinc ion, (Zn2+)
Regulator family: FUR
Regulator locus tag: PE36_07527
Regulog: Zur - Psychromonadaceae/Aeromonadales
